Ptprm (MGI:MGI:102694)
GO-CAM causal activity model. Organism: Mus musculus.

Annotated activities:
- Ptprm acts causally upstream of or within vasodilation [mutant phenotype: PMID 15706045]
Other statements:
- Ptprm (located in lamellipodium) [sequence orthology: PMID 15706045]